Compound: Chloral hydrate
KEGG compound C06899

[Properties]
  Formula: C2H3Cl3O2
  Exact mass: 163.9199
  Mol weight: 165.40

[Reactions]
  Chloral + H2O <=> Chloral hydrate (R07101)
  Chloral hydrate + NAD+ <=> Trichloroacetate + NADH + H+ (R07104, EC 1.2.1.5)
  Chloral hydrate + NADH + H+ <=> Trichloroethanol + NAD+ + H2O (R07105, EC 1.1.1.1)

[Pathways]
  Metabolism of xenobiotics by cytochrome P450 (map00980)

[Comment]
  Same as: D00265

[Cross-references]
  CAS: 302-17-0
  PubChem: 9116
  NIKKAJI: J1.517B
